Pathway figure: Sexual dimorphism in the axonal signaling pathway
Paper: Possible sexually dimorphic role of miRNA and other sncRNA in ASD brain. Cynthia M. Schumann, et al. Mol Autism. 2017;8:4. PMC5294827, Fig. 4
Candidate Homo sapiens genes, from OCR of the figure and alias matching: MAG, NGF, PLXNB1, ERBB2, ITGB1, NGFR, RHOA, RND1, CDC42

Caption: Sexual dimorphism in the axonal signaling pathway. Predicted targets of sexually dimorphic mature miRNAs that were dysregulated in regional analysis comparison of STS to PAC. Pink indicates targets predicted to be regionally dysregulated in ASD female only, blue are dysregulated in ASD males only, and green regulated in both males and females. Note that the majority of predicted targets are sexually dimorphic
